Protein kinase C beta type (gene PRKCB, UniProt P05126, BMDBP01161)

Organism: Bos taurus
Type: enzyme
EC: 2.7.11.13
General function: Involved in ATP binding
Specific function: Calcium-activated, phospholipid- and diacylglycerol (DAG)-dependent serine/threonine-protein kinase involved in various cellular processes such as regulation of the B-cell receptor (BCR) signalosome, oxidative stress-induced apoptosis, androgen receptor-dependent transcription regulation, insulin signaling and endothelial cells proliferation. Plays a key role in B-cell activation by regulating BCR-induced NF-kappa-B activation. Mediates the activation of the canonical NF-kappa-B pathway (NFKB1) by direct phosphorylation of CARD11/CARMA1 at 'Ser-559', 'Ser-644' and 'Ser-652'. Phosphorylation induces CARD11/CARMA1 association with lipid rafts and recruitment of the BCL10-MALT1 complex as well as MAP3K7/TAK1, which then activates IKK complex, resulting in nuclear translocation and activation of NFKB1. Plays a direct role in the negative feedback regulation of the BCR signaling, by down-modulating BTK function via direct phosphorylation of BTK at 'Ser-180', which results in the alteration of BTK plasma membrane localization and in turn inhibition of BTK activity. Involved in apoptosis following oxidative damage: in case of oxidative conditions, specifically phosphorylates 'Ser-36' of isoform p66Shc of SHC1, leading to mitochondrial accumulation of p66Shc, where p66Shc acts as a reactive oxygen species producer. Acts as a coactivator of androgen receptor (ANDR)-dependent transcription, by being recruited to ANDR target genes and specifically mediating phosphorylation of 'Thr-6' of histone H3 (H3T6ph), a specific tag for epigenetic transcriptional activation that prevents demethylation of histone H3 'Lys-4' (H3K4me) by LSD1/KDM1A. In insulin signaling, may function downstream of IRS1 in muscle cells and mediate insulin-dependent DNA synthesis through the RAF1-MAPK/ERK signaling cascade. May participate in the regulation of glucose transport in adipocytes by negatively modulating the insulin-stimulated translocation of the glucose transporter SLC2A4/GLUT4. Under high glucose in pancreatic beta-cells, is probably involved in the inhibition of the insulin gene transcription, via regulation of MYC expression. In endothelial cells, activation of PRKCB induces increased phosphorylation of RB1, increased VEGFA-induced cell proliferation, and inhibits PI3K/AKT-dependent nitric oxide synthase (NOS3/eNOS) regulation by insulin, which causes endothelial dysfunction. Also involved in triglyceride homeostasis. Phosphorylates ATF2 which promotes cooperation between ATF2 and JUN, activating transcription (By similarity).

Associated metabolites
Calcium; ADP